A drug

Properties
  Formula: C30H35NO3
  Exact mass: 457.2617
  Mol weight: 457.60

Efficacy
  Contraceptive, Selective estrogen receptor modulator (SERM)

Targets
  NR3A (ESR)

Pathways of the targets
  Estrogen signaling pathway (hsa04915)

Class
  Hormonal agent
  DG01619  Estrogen receptor antagonist/modulator

This drug is Ormeloxifene (INN).
KEGG drug D08301
Also called: Centron (TN)

Classification
  Anatomical Therapeutic Chemical (ATC) classification > G GENITO URINARY SYSTEM AND SEX HORMONES > G03 SEX HORMONES AND MODULATORS OF THE GENITAL SYSTEM > G03X OTHER SEX HORMONES AND MODULATORS OF THE GENITAL SYSTEM > G03XC Selective estrogen receptor modulators > G03XC04 Ormeloxifene
  Drug groups > Hormonal agent > DG01619  Estrogen receptor antagonist/modulator
  Target-based classification of drugs > Nuclear receptors > Estrogen like receptors > Estrogen receptor > NR3A (ESR)

Comment
  Clomifene, tamoxifen derivative
  ATC code: G03XC04

Cross-references
  CAS: 31477-60-8
  PubChem: 96024988
  LigandBox: D08301
